A biochemical reaction

[Equation]
2-Hydroxy-3-methyl-fatty-acyl-CoA <=> 2-Methyl-branched fatty aldehyde + Formyl-CoA

[Compounds]
* Formyl-CoA (C00798, C22H36N7O17P3S)
* 2-Hydroxy-3-methyl-fatty-acyl-CoA (C22401, C25H41N7O18P3SR)
* 2-Methyl-branched fatty aldehyde (C22402, C3H5OR)

This reaction is 2-hydroxy-3-methyl fatty-CoA formyl-CoA lyase (2-methyl branched fatty aldehyde-forming).
KEGG reaction R12799

[Enzymes]
* 2-hydroxyacyl-CoA lyase (EC 4.1.2.63)

[Cross-references]
* RHEA: 25378
